One subsystem of Ankrah2021 - Genome scale metabolic model of Drosophila gut microbe Acetobacter fabarum (BioModels MODEL2002040002), a genome-scale metabolic model of Acetobacter fabarum: 2 reactions and 3 genes.

- L-Lactate + Menaquinone 8 -> Menaquinol 8 + Pyruvate in the cytoplasm. L-LACD3 (EC 1.1.2.3), encoded by HK20_00555 and HK20_00560 and HK20_00565.
- L-Lactate + Ubiquinone-8 -> Pyruvate + Ubiquinol-8 in the cytoplasm. L-LACD2 (EC 1.1.2.3), encoded by HK20_00555 and HK20_00560 and HK20_00565.

Subsystem: Pyruvate Metabolism